AMP biosynthesis via salvage pathway in Brevibacillus brevis (strain 47 / JCM 6285 / NBRC 100599)

Class: Purine metabolism

Sub-pathway: AMP from ADP
Step 1 of 1: Adenylate kinase, gene adk (BBR47_02420), UniProt C0ZIK1, EC 2.7.4.3
  AMP + ATP = 2 ADP [RHEA:12973]
  Location: Cytoplasm
  Evidence for the pathway: by sequence model

Sub-pathway: AMP from adenine
Step 1 of 1: Adenine phosphoribosyltransferase, gene apt (BBR47_18810), UniProt C0ZAP9, EC 2.4.2.7
  AMP + diphosphate = 5-phospho-alpha-D-ribose 1-diphosphate + adenine [RHEA:16609]
  Location: Cytoplasm
  Evidence for the pathway: by sequence model
